Possible Homo sapiens genes, matched automatically to the figure's text: GC, TLR4, TLR2, MYD88, IL16

Caption: Glucocorticoid-mediated modulation of pro-inflammatory pathways. (A) LPS binds to TLR4 and activates the MAP kinase pathway, activating NFκB and increasing the gene expression of pro-inflammatory cytokines (IL-1β, TNF-α, and IL-6). Elevated and prolonged GC exposure increases and potentiates the pro-inflammatory response related to MAP kinase–NFκB pathway. (B) GR activation regulates the gene and protein expression of TLR2, which recognizes PAMPS. This event recruits intracellular proteins, ultimately leading to the downstream signaling activation of NFκB, increasing the expression of inflammatory cytokines, including IL-6, TNF-α, and IL-1β. (C) GR activation regulates the gene and protein expression of NLRP3, which recognizes DAMPS and regulates the immune system response in a mechanism similar to the proposed in (B). Schematic figures based on Ref. (, ).
Paper: The Pro-inflammatory Effects of Glucocorticoids in the Brain. Erica de Almeida Duque, et al. Front Endocrinol (Lausanne). 2016;7:78. PMC4923130, Figure 1
Pathway figure: Glucocorticoid-mediated modulation of pro-inflammatory pathways
